5F-MDMB-PICA
organism not stated, Comparative Toxicogenomics Database, MeSH C000710668

5F-MDMB-PICA results in increased activity of protein:
- CNR1, CNR2 (PMID 30280499)
